Enzyme: CPK34
Species: Arabidopsis thaliana
Database: iPTMnet
Note: the organism is that of the substrates

Substrates (phosphorylation sites) (4):
- CRK3: S353 (UniProt); PMID 22645532
- CRK1 (CDPK-related kinase 1): S333 (UniProt); PMID 22645532
- AT3G49370 (Calcium-dependent protein kinase (CDPK) family protein): S352 (UniProt); PMID 22645532
- AT3G56760 (Protein kinase superfamily protein): S334 (UniProt); PMID 22645532
